Relations of Homo sapiens POU4F2 in Comparative Toxicogenomics Database, through Pathway Commons
Pathway Commons computed the links between genes from records about chemicals. Many just mean that two genes share a chemical or a treatment in the cited papers.

POU4F2 is affected by CGP 52608 [PMID 28238834]; N,N,N',N'-tetrakis(2-pyridylmethyl)ethylenediamine [PMID 12756304]; S-(1,2-dichlorovinyl)-L-cysteine [PMID 35811015]; aflatoxin B1 [PMID 27153756]; antimycin A [PMID 33512557]; arsenite(3-) [PMID 23974009]; benzo[a]pyrene [PMID 22316170, 27901495]; daidzein [PMID 16963248]; deguelin [PMID 33512557]; diazinon [PMID 22964155]; entinostat [PMID 27188386]; fonofos [PMID 22847954]; genistein [PMID 16963248]; glycitein [PMID 16963248]; lead(0) [PMID 28903495]; parathion [PMID 22847954]; picoxystrobin [PMID 33512557]; pyrimidifen [PMID 33512557]; rotenone [PMID 33512557]; sodium arsenite [PMID 25879800]; tebufenpyrad [PMID 33512557]; terbufos [PMID 22847954]; thifluzamide [PMID 33512557]; valproic acid [PMID 23179753, 24383497, 25979313, 29154799]; vorinostat [PMID 27188386].
POU4F2 is affected by zinc sulfate [PMID 12756304].
POU4F2 is in a complex with RORA.